Curated chemical-gene interactions, Comparative Toxicogenomics Database
Organism: Mus musculus

The compound binds to protein:
- Sigmar1 (PMID 16797004)

Compound: N-(2-(m-methoxyphenyl)ethyl)-N-ethyl-2-(1-pyrrolidinyl)ethylamine (MeSH C515439)
